LPAR2, lysophosphatidic acid receptor 2 (Macaca mulatta)
========================================================

Lipid-related gene in the LIPID MAPS Proteome Database (LMP014313). Gene ID 719844. UniProt F6WZP3.

Synonyms: EDG4;
Alternate names: lysophosphatidic acid receptor 2; endothelial differentiation, lysophosphatidic acid G-protein-coupled receptor, 4;
Map Location: chromosome:19
Similarity: Belongs to the G-protein coupled receptor 1 family.
KEGG pathways: Neuroactive ligand-receptor interaction; PI3K-Akt signaling pathway; Rap1 signaling pathway
GO function: lysophosphatidic acid receptor activity (IEA)
GO process: activation of MAPK activity (IEA); positive regulation of Rho protein signal transduction (IEA)
GO component: cell surface (IEA); endocytic vesicle (IEA); integral component of membrane (IEA)
Domains: G protein-coupled receptor, rhodopsin-like; GPCR, rhodopsin-like, 7TM; Lysophosphatidic acid receptor; Lysophosphatidic acid receptor EDG-4